Organism: Mus musculus
Source: TRRUST v2
Content: regulatory links found by sentence-based text mining and checked by hand

Repressed targets (1):
- Ovol2 (ovo like zinc finger 2): PMID 17049212

Transcription factor: Ovol1 (ovo like zinc finger 1)
